Choloyl-CoA + Taurine = CoA + Taurocholic acid ( Methionine and Cysteine metabolism )
Source: INOH, through Pathway Commons. Organism: Homo sapiens.
Genes (1): BAAT
Small molecules (4): Taurocholic acid; choloyl-CoA; coenzyme A; taurine
These relations were computed from reaction records, so a cited paper may support only one of the underlying steps. Where INOH names a whole class, such as kinases, every member is listed, tested or not.

Network:
Each of Taurocholic acid, coenzyme A, choloyl-CoA is consumed under control of BAAT.
taurine is consumed under control of BAAT [PMID 10884298, 11980911].
Each of Taurocholic acid, coenzyme A is used to produce choloyl-CoA, taurine.
Each of choloyl-CoA, taurine is used to produce Taurocholic acid, coenzyme A.
BAAT controls production of Taurocholic acid, choloyl-CoA, coenzyme A; taurine [PMID 10884298, 11980911].
Taurocholic acid reacts with coenzyme A.
choloyl-CoA reacts with taurine.